Aleniglipron (USAN/INN)
KEGG drug D13248

Properties:
- Formula: C49H55FN9O6P
- Exact mass: 915.3997
- Mol weight: 915.99

Efficacy:
- Antidiabetic, Antiobesity, Glucagon-like peptide 1 (GLP-1) receptor agonist

Targets:
- GLP1R

Pathways of the targets:
- cAMP signaling pathway (hsa04024)
- Neuroactive ligand-receptor interaction (hsa04080)
- Hormone signaling (hsa04081)
- Insulin secretion (hsa04911)

Class:
- Antidiabetic agent
- DG02044  Hypoglycemic agent
- DG01493  GLP-1 receptor agonist

Classification:
- Drug groups > Antidiabetic agent > DG02044  Hypoglycemic agent > DG01493  GLP-1 receptor agonist > DG03376  Aleniglipron
- Target-based classification of drugs > G Protein-coupled receptors > Secretin receptor family > Glucagon > GLP1R

Comment:
- Treatment of type 2 diabetes mellitus (T2DM) and obesity
- Chemical structure group: DG03376

Cross-references:
- CAS: 2685823-26-9
- PubChem: 527701151
